MNXR165263: reaction in the MetaNetX namespace

Reaction: alpha-maltotriose (MNXM1104527) + D-glucose (MNXM1364061) = 2 D-maltose (MNXM1106000)
Mass and charge balanced.
Compounds:
- alpha-maltotriose (MNXM1104527; chebi:27931), C18H32O16, charge 0, SMILES OC[C@H]1O[C@H](O[C@H]2[C@H](O)[C@@H](O)[C@@H](O[C@H]3[C@H](O)[C@@H](O)[C@@H](O)O[C@@H]3CO)O[C@@H]2CO)[C@H](O)[C@@H](O)[C@@H]1O
- D-glucose (MNXM1364061; chebi:4167), C6H12O6, charge 0, SMILES OC[C@H]1OC(O)[C@H](O)[C@@H](O)[C@@H]1O
- D-maltose (MNXM1106000; chebi:17306), C12H22O11, charge 0, SMILES OC[C@H]1O[C@H](O[C@H]2[C@H](O)[C@@H](O)C(O)O[C@@H]2CO)[C@H](O)[C@@H](O)[C@@H]1O

The same reaction in each source database:
- MetaCyc RXN0-7347: 2 maltose = D-glucopyranose + maltotriose
